Complex: Spliceosome, C complex
Species: Homo sapiens
Database: CORUM
Description: Compared with the yeast C complex, the structure of the human C complex contains 11 additional proteins, including four peptidyl prolyl isomerases (PPIs), the exon junction complex, U5-40K, RBM22, and Aquarius.
Functions: mRNA splicing, via spliceosome; catalytic step 2 spliceosome
Cell line: HeLa S3 nuclear extract
Purification: cosedimentation through density gradient; electron microscopy; affinity technology
Reference: PMID 29301961

Subunits (39):
- AQR (aquarius intron-binding spliceosomal factor): RNA helicase aquarius
- BCAS2 (BCAS2 pre-mRNA processing factor): Pre-mRNA-splicing factor SPF27
- BUD31 (BUD31 spliceosome associated protein): Protein BUD31 homolog
- CASC3 (CASC3 exon junction complex subunit): Protein CASC3
- CDC40 (cell division cycle 40): Pre-mRNA-processing factor 17
- CDC5L (cell division cycle 5 like): Cell division cycle 5-like protein
- CRNKL1 (crooked neck pre-mRNA splicing factor 1): Crooked neck-like protein 1
- CWC15 (CWC15 spliceosome associated protein): Spliceosome-associated protein CWC15 homolog
- CWC22 (CWC22 spliceosome associated protein): Pre-mRNA-splicing factor CWC22 homolog
- CWC25 (CWC25 spliceosome associated protein): Pre-mRNA-splicing factor CWC25 homolog
- DHX38 (DEAH-box helicase 38): Pre-mRNA-splicing factor ATP-dependent RNA helicase PRP16
- EFTUD2 (elongation factor Tu GTP binding domain containing 2): 116 kDa U5 small nuclear ribonucleoprotein component
- EIF4A3 (eukaryotic translation initiation factor 4A3): Eukaryotic initiation factor 4A-III
- ISY1 (ISY1 spliceosome associated protein): Pre-mRNA-splicing factor ISY1 homolog
- MAGOH (mago homolog, exon junction complex subunit): Protein mago nashi homolog
- PLRG1 (pleiotropic regulator 1): Pleiotropic regulator 1
- PPIE (peptidylprolyl isomerase E): Peptidyl-prolyl cis-trans isomerase E
- PPIG (peptidylprolyl isomerase G): Peptidyl-prolyl cis-trans isomerase G
- PPIL1 (peptidylprolyl isomerase like 1): Peptidyl-prolyl cis-trans isomerase-like 1
- PPWD1 (peptidylprolyl isomerase domain and WD repeat containing 1): Peptidylprolyl isomerase domain and WD repeat-containing protein 1
- PRPF19 (pre-mRNA processing factor 19): Pre-mRNA-processing factor 19
- PRPF8 (pre-mRNA processing factor 8): Pre-mRNA-processing-splicing factor 8
- RBM22 (RNA binding motif protein 22): Pre-mRNA-splicing factor RBM22
- RBM8A (RNA binding motif protein 8A): RNA-binding protein 8A
- SNRNP200 (small nuclear ribonucleoprotein U5 subunit 200): U5 small nuclear ribonucleoprotein 200 kDa helicase
- SNRPA1 (small nuclear ribonucleoprotein polypeptide A'): U2 small nuclear ribonucleoprotein A'
- SNRPB (small nuclear ribonucleoprotein polypeptides B and B1): Small nuclear ribonucleoprotein-associated proteins B and B'
- SNRPB2 (small nuclear ribonucleoprotein polypeptide B2): U2 small nuclear ribonucleoprotein B''
- SNRPD1 (small nuclear ribonucleoprotein D1 polypeptide): Small nuclear ribonucleoprotein Sm D1
- SNRPD2 (small nuclear ribonucleoprotein D2 polypeptide): Small nuclear ribonucleoprotein Sm D2
- SNRPD3 (small nuclear ribonucleoprotein D3 polypeptide): Small nuclear ribonucleoprotein Sm D3
- SNRPE (small nuclear ribonucleoprotein polypeptide E): Small nuclear ribonucleoprotein E
- SNRPF (small nuclear ribonucleoprotein polypeptide F): Small nuclear ribonucleoprotein F
- SNRPG (small nuclear ribonucleoprotein polypeptide G): Small nuclear ribonucleoprotein G
- SNW1 (SNW domain containing 1): SNW domain-containing protein 1
- SRRM2 (serine/arginine repetitive matrix 2): Serine/arginine repetitive matrix protein 2
- SYF2 (SYF2 pre-mRNA splicing factor): Pre-mRNA-splicing factor SYF2
- XAB2 (XPA binding protein 2): Pre-mRNA-splicing factor SYF1
- YJU2 (YJU2 splicing factor homolog): Splicing factor YJU2
